MNXR134062: beta-N-acetylhexosaminidase

Reaction: p-Nitrophenyl-N-acetyl-beta-D-glucosaminide (MNXM163545) + H2O (WATER) = H(+) (MNXM1) + N-acetyl-beta-D-glucosamine (MNXM2138) + 4-nitrophenol (MNXM526)
Mass and charge balanced.
Compounds:
- p-Nitrophenyl-N-acetyl-beta-D-glucosaminide (MNXM163545; sabiorkM:24674), C14H18N2O8, charge 0, SMILES CC(O)=NC1C(OC2=CC=C([N+](=O)[O-])C=C2)OC(CO)C(O)C1O
- H2O (WATER; mnx:WATER), H2O, charge 0, SMILES [H]O[H]
- H(+) (MNXM1; mnx:PROTON), H, charge 1, SMILES [H+]
- N-acetyl-beta-D-glucosamine (MNXM2138; chebi:28009), C8H15NO6, charge 0, SMILES CC(=O)N[C@@H]1[C@@H](O)[C@H](O)[C@@H](CO)O[C@H]1O
- 4-nitrophenol (MNXM526; chebi:57917), C6H4NO3, charge -1, SMILES O=[N+]([O-])C1=CC=C([O-])C=C1
EC numbers: 3.2.1.52 (beta-N-acetylhexosaminidase)

The same reaction in each source database:
- SABIO-RK 9856: H2O + p-Nitrophenyl-N-acetyl-beta-D-glucosaminide = p-Nitrophenol + N-Acetyl-beta-D-glucosamine
